# voltage-gated sodium channel type X alpha
KEGG ortholog K04842
Symbol: SCN10A, NAV1.8

[Diseases]
Familial episodic pain syndrome (H01391)

[Functional classification]
KEGG Orthology (KO) > Brite Hierarchies > Protein families: signaling and cellular processes > Ion channels
Ion channels > Voltage-gated cation channels > Sodium channel, voltage-gated (Nav)

[Genes in model organisms]
Homo sapiens (human): SCN10A
Mus musculus (house mouse): Scn10a
Rattus norvegicus (rat): Scn10a

[Cross-references]
GO: 0005248
TC: 1.A.1.10.6

[References]
Rabert DK et al. A tetrodotoxin-resistant voltage-gated sodium channel from human dorsal root ganglia, hPN3/SCN10A. Pain 78:107-14 (1998) PMID:9839820
